Signed pathway graph from Reactome. Organism: Homo sapiens.

- ATP activates or gives rise to (+) EGF:Phospho-EGFR:Phospho-SHC; ADP
- GTP activates or gives rise to (+) p21 RAS:GTP; GDP
- p21 RAS:GDP activates or gives rise to (+) p21 RAS:GTP; GDP
- EGF:Phospho-EGFR-SHC is a complex of SHC1, EGF:Phospho-EGFR (Y992, Y1068, Y1086, Y1148, Y1173) dimer
- EGF:Phospho-EGFR-SHC activates or gives rise to (+) EGF:Phospho-EGFR:Phospho-SHC; ADP
- GRB2:SOS-Phospho-SHC:EGF:Phospho-EGFR dimer is a complex of GRB2:SOS, EGF:Phospho-EGFR:Phospho-SHC
- GRB2:SOS-Phospho-SHC:EGF:Phospho-EGFR dimer activates or gives rise to (+) GDP

Genes (3): EGF, GRB2, SHC1

Pathway: Shc events in EGFR signaling